Organism: Homo sapiens

Regulation collected from pathway and interaction resources:
FOXP3 (Forkhead box protein P3) regulates transcription of [this gene product] [HTRIdb; PMID 20554955]
Binding partners, no direction known: BYSL [HuRI, InnateDB; PMID 25416956]; GFI1B [HPRD, SPIKE; PMID 16713569]; MAPRE1 [HINT, IntAct; PMID 26496610, 35271311, 25416956, 31515488]; NAA10 [HINT, HuRI, IntAct; PMID 33961781, 25416956]; PDE4D [HPRD, SPIKE; PMID 11134006, 16713569]; PRNP [Lit-BM-17, SPIKE; PMID 18482256]; PRNP [Lit-BM-17, SPIKE; PMID 18482256]; PRPF31 [HINT, IntAct; PMID 25910212, 25416956, 31515488]; SDCBP [HuRI, IntAct; PMID 25416956, 31515488, 32296183]

Intercellular roles and location: intracellular

Target: PDE4DIP
Identifier: Q5VU43
Protein name: Myomegalin